# DNA polymerase alpha / primase complex
KEGG module M00261
Type: Structural complex Pathway ko03030 Brite ko03032 Reference module
This entry has been withdrawn from the current release.

## Required orthologs, block by block
1. complex of DNA polymerase alpha subunit A (POLA1, K02320) + DNA polymerase alpha subunit B (POLA2, K02321) + DNA primase large subunit (PRI2, K02685) + DNA primase small subunit (PRI1, K02684) Genes: human POLA1, POLA2, PRIM2, PRIM1; budding yeast POL1, POL12, PRI2, PRI1; Arabidopsis ICU2, POLA2, EMB2813, POLA3.

## Logical definition
K02320+K02321+K02685+K02684
